iodopravadoline
Rattus norvegicus, Comparative Toxicogenomics Database, MeSH C094023

Iodopravadoline results in decreased expression of protein:
- Bglap, Cnr2, Col1a2, Runx2, Sp7 (PMID 31472278)
- Bcl2, Il6, Pparg (PMID 30836069)

Iodopravadoline results in decreased expression of mRNA:
- Bglap, Cnr2, Col1a2, Runx2, Sp7 (PMID 31472278)

Iodopravadoline results in increased expression of protein:
- Bax, Il1b, Nos2, Rela (PMID 30836069)

Iodopravadoline results in decreased phosphorylation of protein:
- Mapk1, Mapk3, Mapk8 (PMID 31472278)

Iodopravadoline results in increased cleavage of protein:
- Casp3, Parp1 (PMID 30836069)

Interactions in context:
- iodopravadoline inhibits the reaction [1,1-dimethylbutyl-1-deoxy-Delta(9)-THC inhibits the reaction [Magnesium deficiency results in decreased phosphorylation of AKT1 protein]] (PMID 30542433)
- iodopravadoline inhibits the reaction [1,1-dimethylbutyl-1-deoxy-Delta(9)-THC inhibits the reaction [Pilocarpine results in decreased phosphorylation of AKT1 protein]] (PMID 30542433)
- iodopravadoline inhibits the reaction [peoniflorin promotes the reaction [[Blood Glucose deficiency co-treated with Oxygen deficiency] results in increased expression of ARG1 mRNA]] (PMID 29560022)
- iodopravadoline inhibits the reaction [caryophyllene inhibits the reaction [Doxorubicin results in increased expression of BAX protein]] (PMID 30836069)
- iodopravadoline inhibits the reaction [[1,1-dimethylbutyl-1-deoxy-Delta(9)-THC co-treated with Magnesium deficiency] results in increased expression of BCL2 protein] (PMID 30542433)
- iodopravadoline inhibits the reaction [caryophyllene inhibits the reaction [Doxorubicin results in decreased expression of BCL2 protein]] (PMID 30836069)
- iodopravadoline inhibits the reaction [cobaltous chloride results in increased expression of BGLAP mRNA] (PMID 31472278)
- iodopravadoline inhibits the reaction [cobaltous chloride results in increased expression of BGLAP protein] (PMID 31472278)
- iodopravadoline inhibits the reaction [caryophyllene inhibits the reaction [Doxorubicin results in increased cleavage of CASP3 protein]] (PMID 30836069)
- iodopravadoline inhibits the reaction [caryophyllene inhibits the reaction [Doxorubicin results in decreased activity of CAT protein]] (PMID 30836069)
- iodopravadoline inhibits the reaction [1,1-dimethylbutyl-1-deoxy-Delta(9)-THC inhibits the reaction [Magnesium deficiency results in decreased expression of CCND1 protein]] (PMID 30542433)
- iodopravadoline inhibits the reaction [1,1-dimethylbutyl-1-deoxy-Delta(9)-THC inhibits the reaction [Magnesium deficiency results in decreased expression of CCNE1 protein]] (PMID 30542433)
- iodopravadoline inhibits the reaction [1,1-dimethylbutyl-1-deoxy-Delta(9)-THC inhibits the reaction [F2 protein results in increased expression of CD68 mRNA]] (PMID 27261088)
- iodopravadoline inhibits the reaction [1,1-dimethylbutyl-1-deoxy-Delta(9)-THC inhibits the reaction [F2 protein results in increased expression of CD68 protein]] (PMID 27261088)
- iodopravadoline inhibits the reaction [peoniflorin inhibits the reaction [[Blood Glucose deficiency co-treated with Oxygen deficiency] results in increased expression of CD68 protein]] (PMID 29560022)
- iodopravadoline inhibits the reaction [1,1-dimethylbutyl-1-deoxy-Delta(9)-THC inhibits the reaction [F2 protein results in increased expression of CD86 mRNA]] (PMID 27261088)
- iodopravadoline inhibits the reaction [[1,1-dimethylbutyl-1-deoxy-Delta(9)-THC co-treated with F2 protein] results in increased expression of CHI3L3 mRNA] (PMID 27261088)
- iodopravadoline inhibits the reaction [peoniflorin promotes the reaction [[Blood Glucose deficiency co-treated with Oxygen deficiency] results in increased expression of CHI3L3 mRNA]] (PMID 29560022)
- iodopravadoline binds to and results in decreased activity of CNR2 protein (PMID 17018694)
- iodopravadoline inhibits the reaction [[1-((3-benzyl-3-methyl-2,3-dihydro-1-benzofuran-6-yl)carbonyl)piperidine binds to and results in increased activity of CNR2 protein] which results in decreased susceptibility to Paclitaxel] (PMID 18846037)
- iodopravadoline inhibits the reaction [[Blood Glucose deficiency co-treated with Oxygen deficiency] results in increased expression of CNR2 protein] (PMID 29560022)
- iodopravadoline inhibits the reaction [caryophyllene inhibits the reaction [Doxorubicin results in decreased expression of CNR2 protein]] (PMID 30836069)
- iodopravadoline inhibits the reaction [cobaltous chloride results in increased expression of CNR2 mRNA] (PMID 31472278)
- iodopravadoline inhibits the reaction [cobaltous chloride results in increased expression of CNR2 protein] (PMID 31472278)
- iodopravadoline inhibits the reaction [[N'-((3Z)-1-(1-hexyl)-2-oxo-1,2-dihydro-3H-indol-3-ylidene)benzohydrazide co-treated with CNR2 protein] results in increased phosphorylation of MAPK1 protein] (PMID 20522703)
- iodopravadoline inhibits the reaction [[N'-((3Z)-1-(1-hexyl)-2-oxo-1,2-dihydro-3H-indol-3-ylidene)benzohydrazide co-treated with CNR2 protein] results in increased phosphorylation of MAPK3 protein] (PMID 20522703)
- iodopravadoline inhibits the reaction [peoniflorin promotes the reaction [[Blood Glucose deficiency co-treated with Oxygen deficiency] results in increased expression of CNR2 mRNA]] (PMID 29560022)
- iodopravadoline inhibits the reaction [peoniflorin promotes the reaction [[Blood Glucose deficiency co-treated with Oxygen deficiency] results in increased expression of CNR2 protein]] (PMID 29560022)
- iodopravadoline inhibits the reaction [cobaltous chloride results in increased expression of COL1A2 mRNA] (PMID 31472278)
- iodopravadoline inhibits the reaction [cobaltous chloride results in increased expression of COL1A2 protein] (PMID 31472278)
- iodopravadoline inhibits the reaction [[1,1-dimethylbutyl-1-deoxy-Delta(9)-THC co-treated with F2 protein] results in increased expression of IL10 mRNA] (PMID 27261088)
- iodopravadoline inhibits the reaction [[1,1-dimethylbutyl-1-deoxy-Delta(9)-THC co-treated with F2 protein] results in increased expression of IL4 mRNA] (PMID 27261088)
- iodopravadoline inhibits the reaction [[1,1-dimethylbutyl-1-deoxy-Delta(9)-THC co-treated with F2 protein] results in increased expression of MRC1 mRNA] (PMID 27261088)
- iodopravadoline inhibits the reaction [[1,1-dimethylbutyl-1-deoxy-Delta(9)-THC co-treated with F2 protein] results in increased expression of MRC1 protein] (PMID 27261088)
- iodopravadoline inhibits the reaction [[1,1-dimethylbutyl-1-deoxy-Delta(9)-THC co-treated with F2 protein] results in increased expression of RAPGEF3 protein] (PMID 27261088)
- iodopravadoline inhibits the reaction [[1,1-dimethylbutyl-1-deoxy-Delta(9)-THC co-treated with F2 protein] results in increased expression of TGFB1 mRNA] (PMID 27261088)
- iodopravadoline inhibits the reaction [1,1-dimethylbutyl-1-deoxy-Delta(9)-THC inhibits the reaction [F2 protein results in decreased phosphorylation of PRKACA protein]] (PMID 27261088)
- iodopravadoline inhibits the reaction [1,1-dimethylbutyl-1-deoxy-Delta(9)-THC inhibits the reaction [F2 protein results in increased expression of IFNG mRNA]] (PMID 27261088)
- iodopravadoline inhibits the reaction [1,1-dimethylbutyl-1-deoxy-Delta(9)-THC inhibits the reaction [F2 protein results in increased expression of IL1B mRNA]] (PMID 27261088)
- iodopravadoline inhibits the reaction [1,1-dimethylbutyl-1-deoxy-Delta(9)-THC inhibits the reaction [F2 protein results in increased expression of TNF mRNA]] (PMID 27261088)
- iodopravadoline inhibits the reaction [1,1-dimethylbutyl-1-deoxy-Delta(9)-THC promotes the reaction [Pilocarpine results in increased expression of GFAP protein]] (PMID 30542433)
- iodopravadoline inhibits the reaction [[caryophyllene co-treated with lipopolysaccharide, E coli O55-B5] results in increased expression of HMOX1 protein] (PMID 30529211)
- iodopravadoline inhibits the reaction [1,1-dimethylbutyl-1-deoxy-Delta(9)-THC results in increased expression of HTR2A mRNA] (PMID 22791651)
- iodopravadoline inhibits the reaction [N-(piperidin-1-yl)-1-(2,4-dichlorophenyl)-1,4-dihydro-6-methylindeno(1,2-c)pyrazole-3-carboxamide results in increased expression of HTR2A mRNA] (PMID 22791651, 23151877)
- iodopravadoline inhibits the reaction [(3R)-((2,3-dihydro-5-methyl-3-((4-morpholinyl)methyl)pyrrolo-(1,2,3-de)-1,4-benzoxazin-6-yl)(1-naphthalenyl))methanone promotes the reaction [Carbon Monoxide results in increased expression of IL10 protein]] (PMID 31732924)
- iodopravadoline inhibits the reaction [peoniflorin promotes the reaction [[Blood Glucose deficiency co-treated with Oxygen deficiency] results in increased expression of IL10 mRNA]] (PMID 29560022)
- iodopravadoline inhibits the reaction [(3R)-((2,3-dihydro-5-methyl-3-((4-morpholinyl)methyl)pyrrolo-(1,2,3-de)-1,4-benzoxazin-6-yl)(1-naphthalenyl))methanone inhibits the reaction [Carbon Monoxide results in increased expression of IL1B protein]] (PMID 31732924)
- iodopravadoline inhibits the reaction [caryophyllene inhibits the reaction [Doxorubicin results in increased expression of IL1B protein]] (PMID 30836069)
- iodopravadoline inhibits the reaction [peoniflorin inhibits the reaction [[Blood Glucose deficiency co-treated with Oxygen deficiency] results in increased expression of IL1B mRNA]] (PMID 29560022)
- iodopravadoline inhibits the reaction [(3R)-((2,3-dihydro-5-methyl-3-((4-morpholinyl)methyl)pyrrolo-(1,2,3-de)-1,4-benzoxazin-6-yl)(1-naphthalenyl))methanone promotes the reaction [Carbon Monoxide results in increased expression of IL1RL1 protein]] (PMID 31732924)
- iodopravadoline inhibits the reaction [[Carbon Monoxide co-treated with (3R)-((2,3-dihydro-5-methyl-3-((4-morpholinyl)methyl)pyrrolo-(1,2,3-de)-1,4-benzoxazin-6-yl)(1-naphthalenyl))methanone] results in increased expression of IL4 protein] (PMID 31732924)
- iodopravadoline inhibits the reaction [caryophyllene inhibits the reaction [Doxorubicin results in increased expression of IL6 protein]] (PMID 30836069)
- iodopravadoline inhibits the reaction [caryophyllene inhibits the reaction [[Dietary Fats co-treated with Fructose] results in increased expression of INS1 protein]] (PMID 30343038)
- iodopravadoline inhibits the reaction [cobaltous chloride results in increased phosphorylation of MAPK1 protein] (PMID 31472278)
- iodopravadoline inhibits the reaction [cobaltous chloride results in increased phosphorylation of MAPK3 protein] (PMID 31472278)
- iodopravadoline inhibits the reaction [cobaltous chloride results in increased phosphorylation of MAPK8 protein] (PMID 31472278)
- iodopravadoline inhibits the reaction [[(3R)-((2,3-dihydro-5-methyl-3-((4-morpholinyl)methyl)pyrrolo-(1,2,3-de)-1,4-benzoxazin-6-yl)(1-naphthalenyl))methanone co-treated with Carbon Monoxide] results in increased expression of MRC1 protein] (PMID 31732924)
- iodopravadoline inhibits the reaction [peoniflorin promotes the reaction [[Blood Glucose deficiency co-treated with Oxygen deficiency] results in increased expression of MRC1 protein]] (PMID 29560022)
- iodopravadoline inhibits the reaction [1,1-dimethylbutyl-1-deoxy-Delta(9)-THC inhibits the reaction [Magnesium deficiency results in decreased phosphorylation of MTOR protein]] (PMID 30542433)
- iodopravadoline inhibits the reaction [peoniflorin inhibits the reaction [[Blood Glucose deficiency co-treated with Oxygen deficiency] results in increased phosphorylation of MTOR protein]] (PMID 29560022)
- iodopravadoline promotes the reaction [[Blood Glucose deficiency co-treated with Oxygen deficiency] results in increased phosphorylation of MTOR protein] (PMID 29560022)
- iodopravadoline inhibits the reaction [[caryophyllene co-treated with lipopolysaccharide, E coli O55-B5] affects the localization of NFE2L2 protein] (PMID 30529211)
- iodopravadoline inhibits the reaction [caryophyllene inhibits the reaction [lipopolysaccharide, E coli O55-B5 results in decreased expression of NFE2L2 protein]] (PMID 30529211)
- iodopravadoline inhibits the reaction [peoniflorin inhibits the reaction [[Blood Glucose deficiency co-treated with Oxygen deficiency] results in increased phosphorylation of NFKBIA protein]] (PMID 29560022)
- iodopravadoline promotes the reaction [[Blood Glucose deficiency co-treated with Oxygen deficiency] results in increased phosphorylation of NFKBIA protein] (PMID 29560022)
- iodopravadoline inhibits the reaction [caryophyllene inhibits the reaction [[Dietary Fats co-treated with Fructose] results in increased expression of NOS2 protein]] (PMID 30343038)
- iodopravadoline inhibits the reaction [caryophyllene inhibits the reaction [Doxorubicin results in increased expression of NOS2 protein]] (PMID 30836069)
- iodopravadoline inhibits the reaction [peoniflorin inhibits the reaction [[Blood Glucose deficiency co-treated with Oxygen deficiency] results in increased expression of NOS2 protein]] (PMID 29560022)
- iodopravadoline promotes the reaction [[Blood Glucose deficiency co-treated with Oxygen deficiency] results in increased expression of NOS2 protein] (PMID 29560022)
- iodopravadoline inhibits the reaction [caryophyllene inhibits the reaction [[Dietary Fats co-treated with Fructose] results in decreased expression of NOS3 protein]] (PMID 30343038)
- iodopravadoline inhibits the reaction [caryophyllene inhibits the reaction [Doxorubicin results in increased cleavage of PARP1 protein]] (PMID 30836069)
- iodopravadoline inhibits the reaction [peoniflorin promotes the reaction [[Blood Glucose deficiency co-treated with Oxygen deficiency] results in increased phosphorylation of PIK3R1 protein]] (PMID 29560022)
- iodopravadoline inhibits the reaction [caryophyllene inhibits the reaction [Doxorubicin results in decreased expression of PPARG protein]] (PMID 30836069)
- iodopravadoline inhibits the reaction [caryophyllene inhibits the reaction [lipopolysaccharide, E coli O55-B5 results in decreased expression of PPARG protein]] (PMID 30529211)
- iodopravadoline inhibits the reaction [caryophyllene inhibits the reaction [Doxorubicin results in increased expression of PTGS2 protein]] (PMID 30836069)
- iodopravadoline inhibits the reaction [1,1-dimethylbutyl-1-deoxy-Delta(9)-THC inhibits the reaction [Magnesium deficiency results in decreased phosphorylation of RB1 protein]] (PMID 30542433)
- iodopravadoline inhibits the reaction [caryophyllene inhibits the reaction [Doxorubicin results in increased expression of RELA protein]] (PMID 30836069)
- iodopravadoline inhibits the reaction [cobaltous chloride results in increased expression of RUNX2 mRNA] (PMID 31472278)
- iodopravadoline inhibits the reaction [cobaltous chloride results in increased expression of SP7 mRNA] (PMID 31472278)
- iodopravadoline inhibits the reaction [peoniflorin promotes the reaction [[Blood Glucose deficiency co-treated with Oxygen deficiency] results in increased expression of TGFB1 mRNA]] (PMID 29560022)
- iodopravadoline inhibits the reaction [1,1-dimethylbutyl-1-deoxy-Delta(9)-THC inhibits the reaction [lipopolysaccharide, E coli O55-B5 results in increased expression of TNF protein]] (PMID 30529211)
- iodopravadoline inhibits the reaction [(3R)-((2,3-dihydro-5-methyl-3-((4-morpholinyl)methyl)pyrrolo-(1,2,3-de)-1,4-benzoxazin-6-yl)(1-naphthalenyl))methanone inhibits the reaction [Carbon Monoxide results in increased expression of TNF protein]] (PMID 31732924)
- iodopravadoline inhibits the reaction [caryophyllene inhibits the reaction [[Dietary Fats co-treated with Fructose] results in increased expression of TNF protein]] (PMID 30343038)
- iodopravadoline inhibits the reaction [caryophyllene inhibits the reaction [Doxorubicin results in increased expression of TNF protein]] (PMID 30836069)
- iodopravadoline inhibits the reaction [caryophyllene inhibits the reaction [lipopolysaccharide, E coli O55-B5 results in increased expression of TNF protein]] (PMID 30529211)
- iodopravadoline inhibits the reaction [peoniflorin inhibits the reaction [[Blood Glucose deficiency co-treated with Oxygen deficiency] results in increased expression of TNF mRNA]] (PMID 29560022)
- iodopravadoline promotes the reaction [[Blood Glucose deficiency co-treated with Oxygen deficiency] results in increased expression of TNF mRNA] (PMID 29560022)
- iodopravadoline inhibits the reaction [caryophyllene inhibits the reaction [Doxorubicin results in increased expression of TP53 protein]] (PMID 30836069)
- iodopravadoline inhibits the reaction [caryophyllene inhibits the reaction [[Dietary Fats co-treated with Fructose] results in increased expression of VCAM1 protein]] (PMID 30343038)

Effects on cell and tissue processes:
- iodopravadoline inhibits the reaction [peoniflorin promotes the reaction [[Blood Glucose deficiency co-treated with Oxygen deficiency] results in increased activation of protein kinase B activity]], in Hippocampus (PMID 29560022)
- iodopravadoline inhibits the reaction [1,1-dimethylbutyl-1-deoxy-Delta(9)-THC inhibits the reaction [[Colforsin affects cAMP metabolic process] which results in increased abundance of Cyclic AMP]], in Brain, Neuroglia, Cell Line, Transformed (PMID 30529211)
- iodopravadoline inhibits the reaction [1,1-dimethylbutyl-1-deoxy-Delta(9)-THC inhibits the reaction [[F2 protein affects cAMP metabolic process] which results in decreased abundance of Cyclic AMP]], in Brain, Microglia, Cells, Cultured (PMID 27261088)
- iodopravadoline inhibits the reaction [caryophyllene inhibits the reaction [[Colforsin affects cAMP metabolic process] which results in increased abundance of Cyclic AMP]], in Brain, Neuroglia, Cell Line, Transformed (PMID 30529211)
- iodopravadoline inhibits the reaction [(3R)-((2,3-dihydro-5-methyl-3-((4-morpholinyl)methyl)pyrrolo-(1,2,3-de)-1,4-benzoxazin-6-yl)(1-naphthalenyl))methanone results in decreased cellular metabolic process], in Kidney, Cell Line, Tumor (PMID 29792186)
- iodopravadoline inhibits the reaction [caryophyllene inhibits the reaction [[Dietary Fats co-treated with Fructose] results in increased cholesterol biosynthetic process]], in Serum (PMID 30343038)
- iodopravadoline inhibits the reaction [caryophyllene inhibits the reaction [[Dietary Fats co-treated with Fructose] results in increased collagen fibril organization]], in Aorta (PMID 30343038)
- iodopravadoline inhibits the reaction [Dronabinol results in decreased flagellated sperm motility], in Spermatogonia (PMID 29454037)
- iodopravadoline promotes the reaction [Rimonabant inhibits the reaction [Dronabinol results in decreased flagellated sperm motility]], in Spermatogonia (PMID 29454037)
- Rimonabant promotes the reaction [iodopravadoline inhibits the reaction [Dronabinol results in decreased flagellated sperm motility]], in Spermatogonia (PMID 29454037)
- iodopravadoline inhibits the reaction [caryophyllene inhibits the reaction [[Dietary Fats co-treated with Fructose] results in decreased glutathione biosynthetic process]], in Aorta (PMID 30343038)
- iodopravadoline inhibits the reaction [caryophyllene inhibits the reaction [Doxorubicin results in decreased glutathione biosynthetic process]] (PMID 30836069)
- iodopravadoline results in decreased glutathione biosynthetic process (PMID 30836069)
- iodopravadoline inhibits the reaction [1,1-dimethylbutyl-1-deoxy-Delta(9)-THC inhibits the reaction [[lipopolysaccharide, E coli O55-B5 affects glutathione metabolic process] which results in decreased abundance of Glutathione]], in Brain, Neuroglia, Cell Line, Transformed (PMID 30529211)
- iodopravadoline inhibits the reaction [caryophyllene inhibits the reaction [[lipopolysaccharide, E coli O55-B5 affects glutathione metabolic process] which results in decreased abundance of Glutathione]], in Brain, Neuroglia, Cell Line, Transformed (PMID 30529211)
- iodopravadoline inhibits the reaction [caryophyllene inhibits the reaction [[Dietary Fats co-treated with Fructose] results in increased leukocyte migration involved in inflammatory response]], in Aorta (PMID 30343038)
- iodopravadoline inhibits the reaction [caryophyllene inhibits the reaction [[Dietary Fats co-treated with Fructose] results in increased lipid catabolic process]], in Aorta (PMID 30343038)
- iodopravadoline inhibits the reaction [caryophyllene inhibits the reaction [Doxorubicin results in increased lipid catabolic process]] (PMID 30836069)
- iodopravadoline results in increased lipid catabolic process (PMID 30836069)
- iodopravadoline inhibits the reaction [Carbon Monoxide results in increased microglial cell activation], in CA3 Region, Hippocampal (PMID 31732924)
- iodopravadoline inhibits the reaction [caryophyllene inhibits the reaction [Doxorubicin results in decreased mitochondrion organization]], in Heart, Myofibrils (PMID 30836069)
- iodopravadoline results in decreased mitochondrion organization, in Heart, Myofibrils (PMID 30836069)
- iodopravadoline inhibits the reaction [1,1-dimethylbutyl-1-deoxy-Delta(9)-THC inhibits the reaction [[Magnesium deficiency affects mitotic cell cycle process] which results in decreased mitotic S phase]], in Brain, Astrocytes, Cell Line (PMID 30542433)
- iodopravadoline inhibits the reaction [1,1-dimethylbutyl-1-deoxy-Delta(9)-THC inhibits the reaction [[Magnesium deficiency affects mitotic cell cycle process] which results in increased mitotic G1 phase]], in Brain, Astrocytes, Cell Line (PMID 30542433)
- iodopravadoline inhibits the reaction [Dronabinol results in increased negative regulation of flagellated sperm motility], in Spermatogonia (PMID 29454037)
- iodopravadoline promotes the reaction [Rimonabant inhibits the reaction [Dronabinol results in increased negative regulation of flagellated sperm motility]], in Spermatogonia (PMID 29454037)
- Rimonabant promotes the reaction [iodopravadoline inhibits the reaction [Dronabinol results in increased negative regulation of flagellated sperm motility]], in Spermatogonia (PMID 29454037)
- iodopravadoline results in increased negative regulation of response to drug, in Hippocampus (PMID 29560022)
- [iodopravadoline results in increased negative regulation of response to drug] which results in decreased susceptibility to peoniflorin, in Hippocampus (PMID 29560022)
- iodopravadoline inhibits the reaction [caryophyllene inhibits the reaction [[Dietary Fats co-treated with Fructose] results in increased nitric oxide biosynthetic process]], in Aorta (PMID 30343038)
- iodopravadoline inhibits the reaction [1,1-dimethylbutyl-1-deoxy-Delta(9)-THC inhibits the reaction [[lipopolysaccharide, E coli O55-B5 affects nitric oxide metabolic process] which results in increased abundance of Nitric Oxide]], in Brain, Neuroglia, Cell Line, Transformed (PMID 30529211)
- iodopravadoline inhibits the reaction [caryophyllene inhibits the reaction [[lipopolysaccharide, E coli O55-B5 affects nitric oxide metabolic process] which results in increased abundance of Nitric Oxide]], in Brain, Neuroglia, Cell Line, Transformed (PMID 30529211)
- iodopravadoline inhibits the reaction [cobaltous chloride promotes the reaction [[Dexamethasone co-treated with Ascorbic Acid co-treated with beta-glycerophosphoric acid] results in increased ossification]], in Bone Marrow, Mesenchymal Stem Cells, Cells, Cultured (PMID 31472278)
- iodopravadoline inhibits the reaction [[Dexamethasone co-treated with Ascorbic Acid co-treated with beta-glycerophosphoric acid] results in increased ossification], in Bone Marrow, Mesenchymal Stem Cells, Cells, Cultured (PMID 31472278)
- iodopravadoline inhibits the reaction [peoniflorin inhibits the reaction [[Blood Glucose deficiency co-treated with Oxygen deficiency] results in increased positive regulation of microglial cell activation]], in Hippocampus (PMID 29560022)
- iodopravadoline inhibits the reaction [peoniflorin inhibits the reaction [[[Blood Glucose deficiency co-treated with Oxygen deficiency] results in increased positive regulation of microglial cell activation] which results in increased expression of AIF1 protein]], in Hippocampus (PMID 29560022)
- iodopravadoline inhibits the reaction [peoniflorin inhibits the reaction [[Blood Glucose deficiency co-treated with Oxygen deficiency] results in increased positive regulation of neuron death]], in CA1 Region, Hippocampal (PMID 29560022)
- iodopravadoline inhibits the reaction [peoniflorin inhibits the reaction [[Blood Glucose deficiency co-treated with Oxygen deficiency] results in increased positive regulation of neuron death]], in Entorhinal Cortex (PMID 29560022)
- iodopravadoline inhibits the reaction [peoniflorin inhibits the reaction [[Blood Glucose deficiency co-treated with Oxygen deficiency] results in increased positive regulation of nitric oxide biosynthetic process]], in Hippocampus (PMID 29560022)
- iodopravadoline promotes the reaction [[Blood Glucose deficiency co-treated with Oxygen deficiency] results in increased positive regulation of nitric oxide biosynthetic process], in Hippocampus (PMID 29560022)
- iodopravadoline inhibits the reaction [peoniflorin inhibits the reaction [[Blood Glucose deficiency co-treated with Oxygen deficiency] results in increased positive regulation of protein localization to nucleus]], in Hippocampus (PMID 29560022)
- iodopravadoline inhibits the reaction [peoniflorin inhibits the reaction [[[Blood Glucose deficiency co-treated with Oxygen deficiency] results in increased positive regulation of protein localization to nucleus] which affects the localization of RELA protein]], in Hippocampus (PMID 29560022)
- iodopravadoline promotes the reaction [[Blood Glucose deficiency co-treated with Oxygen deficiency] results in increased positive regulation of protein localization to nucleus], in Hippocampus (PMID 29560022)
- iodopravadoline promotes the reaction [[[Blood Glucose deficiency co-treated with Oxygen deficiency] results in increased positive regulation of protein localization to nucleus] which affects the localization of RELA protein], in Hippocampus (PMID 29560022)
- iodopravadoline inhibits the reaction [1,1-dimethylbutyl-1-deoxy-Delta(9)-THC inhibits the reaction [[lipopolysaccharide, E coli O55-B5 affects reactive oxygen species metabolic process] which results in increased abundance of Reactive Oxygen Species]], in Brain, Neuroglia, Cell Line, Transformed (PMID 30529211)
- iodopravadoline inhibits the reaction [caryophyllene inhibits the reaction [[lipopolysaccharide, E coli O55-B5 affects reactive oxygen species metabolic process] which results in increased abundance of Reactive Oxygen Species]], in Brain, Neuroglia, Cell Line, Transformed (PMID 30529211)
- iodopravadoline inhibits the reaction [peoniflorin affects the reaction [[Blood Glucose deficiency co-treated with Oxygen deficiency] results in increased regulation of microglia differentiation]], in CA1 Region, Hippocampal (PMID 29560022)
- iodopravadoline results in increased response to ischemia, in Hippocampus (PMID 29560022)
- iodopravadoline inhibits the reaction [caryophyllene inhibits the reaction [Doxorubicin results in decreased superoxide dismutase activity]] (PMID 30836069)
- iodopravadoline results in decreased superoxide dismutase activity (PMID 30836069)
- iodopravadoline inhibits the reaction [caryophyllene inhibits the reaction [[Dietary Fats co-treated with Fructose] results in increased triglyceride biosynthetic process]], in Serum (PMID 30343038)
- iodopravadoline inhibits the reaction [caryophyllene inhibits the reaction [[Dietary Fats co-treated with Fructose] results in increased white fat cell proliferation]], in Adipose Tissue, White (PMID 30343038)
